Pathway figure: Network analysis performed using ingenuity pathway analysis (IPA)
Paper: CD5L as an Extracellular Vesicle-Derived Biomarker for Liquid Biopsy of Lung Cancer. Eun-Sook Choi, et al. Diagnostics (Basel). 2021 Apr;11(4):620. PMC8067192, Figure 4
Candidate Homo sapiens genes, from OCR of the figure and alias matching: SEC16B, ORM2, MPO, APOF, HPR, C1QTNF4, SAA2, DBP, SAA4, CLU, RBP4, APMAP, ACTB, GSK3B, SERPINF1, CLEC3B, CD5, TCL1A, HAVCR1, IGF1R, FANCD2, IGFBP4, NR1H3, STAR, IFNG, CCL2, IDO2

Caption: Network analysis performed using ingenuity pathway analysis (IPA). (A) Network 1 including nine of the previously identified differentially expressed proteins. (B) Network 2 with CD5L as the hub protein.
